Receptor: Tacr2
Organism: Rattus norvegicus
Protein name: Substance-K receptor

Ligands in cell-cell communication lists:
1. Tac1 (Protachykinin-1): listed by ConnectomeDB2025; PMID 10189055, 11137709, 12954451, 7961636
2. Tac3 (Tachykinin-3): listed by ConnectomeDB2025; inferred from the human pair; PMID 7961636
3. Tac4 (Tachykinin-4): listed by ConnectomeDB2025; inferred from the human pair; PMID 11786503